# Atp5po (ATP synthase peripheral stalk subunit OSCP)

Organism: Mus musculus
Source: PhosphoSitePlus regulatory sites

Modified sites with a known effect (2):
- K70 acetylation: LRVGQLLkDPKVSLA | domain OSCP | function: activity, induced; molecular association, regulation | protein binding: PPID (induced) | note: induce sensitization of opening of mitochondrial permeability transition pore | PMID 27489254
- K162 acetylation: SELKTVLkSFLSPNQ | domain OSCP | function: enzymatic activity, inhibited | PMID 24252090

Protein type: EC 3.6.3.14; Energy Metabolism - oxidative phosphorylation; Hydrolase; Mitochondrial
UniProt: Q9DB20
